Caption: Proposed Model for EtOH and PA regulation of mTORC1 and mTORC2 signaling. EtOH stimulates PLD activity and PA content and this process is mediated via multiple signaling cascades. EtOH increases AMPK phosphorylation and activity. This results in upregulation of TSC2 phosphorylation at the S1387 site (open circle), but it has no effect on the T1462 residue (closed circle). Activation of TSC2 at S1387 leads to a decreased Rheb /mTOR interaction and decreased mTORC1 activity towards S6K1. Decreased S6K1 phosphorylation enhanced mTORC2 activity and increased Akt (S473) phosphorylation. PLD and PA regulate the same pathway, albeit in an opposite manner. EtOH and PA affect both mTOR complexes via a PI3K/AMPK/TSC2/PLD signaling cascade.
Paper: Activation of AMPK/TSC2/PLD by Alcohol Regulates mTORC1 and mTORC2 Assembly in C2C12 Myocytes. Ly Q. Hong-Brown, et al. Alcohol Clin Exp Res. ;37(11):10.1111/acer.12174. PMC3812405, F9
Pathway figure: Proposed Model for EtOH and PA regulation of mTORC1 and mTORC2 signaling
